MNXR154942: Transport of Lithocholate, Sodium Symport

Reaction: Na(+) (MNXM27) [side 1] + lithocholate (MNXM741060) [side 1] = Na(+) (MNXM27) [side 2] + lithocholate (MNXM741060) [side 2]
Mass and charge balanced. Transport between compartments.
Compounds:
- Na(+) (MNXM27; chebi:29101), Na, charge 1, SMILES [Na+]
- lithocholate (MNXM741060; chebi:29744), C24H39O3, charge -1, SMILES C[C@H](CCC(=O)[O-])[C@H]1CC[C@H]2[C@@H]3CC[C@@H]4C[C@H](O)CC[C@]4(C)[C@H]3CC[C@]12C

The same reaction in each source database:
- BiGG C03990t (Transport of Lithocholate, Sodium Symport): Sodium [extracellular] + Lithocholate [extracellular] = Sodium [cytosol] + Lithocholate [cytosol]
- VMH C03990t: Sodium [cytosol] + lithocholate [cytosol] => Sodium [extracellular] + lithocholate [extracellular]
